Glycosylated Synaptomatrix Regulation of Trans-Synaptic Signaling
Glycosylated Synaptomatrix Regulation of Trans-Synaptic Signaling. Neil Dani, et al. Dev Neurobiol. ;72(1):2-21. PMC3240703, F2

Presynaptic: The active zone (AZ) is indicated by a T-bar. Cell membrane components include PS integrins (α3 and βPS subunits), homophilic CAM Fasciclin II (FasII) and cacophony calcium channels (Cac). Cytoplasmic proteins include kinases JNK and Shaggy, and the MAP1B Futsch. Postsynaptic: The glutamate receptor (GluR) domain includes two GluR classes (GluRIIA and B) and potassium channels (K+). Cell membrane components include PS integrins (α1/2 and βPS) and FasII. Membrane associated and cytoplasmic proteins include scaffolding proteins Discs large (DLG) and Dock, kinase PAK and regulators PIX and GIT1, and calmodulin kinase II (CamKII). Trans-synaptic pathways: Secreted signals Wingless (Wg), Glass bottom boat (Gbb) and Jelly belly (Jeb), and their respective membrane cognate receptors Frizzled 2 (Fz2), Thickveins (Tkv)/Wishful Thinking (Wit)/Saxophone (Sax) and Anaplastic lymphoma kinase (Alk). The Frizzled nuclear import pathway is indicated as FNI. The known downstream transcription factor for Gbb is Mothers against decapentaplegic (Mad; P-Mad indicating phosphorylated form), and for Jeb is ERK (P-ERK indicating phosphorylated form). Extracellular synaptomatrix components are indicated as ECM between the presynaptic neuron and postsynaptic muscle cells.

Text mining of the figure suggests these Homo sapiens genes: WG, TG, ALK, GIT1
